A logical model

- NFAT: symbol S_24; in cytosol; initial 0; levels 0-1. nuclear factor of activated T-cells, cytoplasmic, calcineurin-dependent (NFAT homolog)
- SLP76: symbol S_25; in cytosol; initial 0; levels 0-1. Recommended name: Lymphocyte cytosolic protein 2
- Lck: symbol S_26; in cytosol; initial 0; levels 0-1. lymphocyte specific Src-family protein tyrosine kinase p56lck UniProt ID: P06239 Gene Name: LCK
- JNK: symbol S_27; in cytosol; initial 0; levels 0-1. MAPK8 = mitogen-activated protein kinase 8 UniProt ID: P45983 Gene Name: MAPK8 Gene ID: 5599 MAPK9 = mitogen-activated protein kinase 9
- DAG: symbol S_28; in cytosol; initial 0; levels 0-1. Diacylglycerol PubChem ID: 6026790
- Raf: symbol S_29; in cytosol; initial 0; levels 0-1. RAF1 = v-raf-1 murine leukemia viral oncogene homolog 1
- PAGCsk: symbol S_31; in cytosol; initial 0; levels 0-1. Protein Associated with Glycosphingolipid enriched microdomains and protein tyrosine kinase Csk (C-terminal Src-kinase) PAG UniProt ID: Q9NWQ8 Gene Name: PAG1
- IKKbeta: symbol S_32; in cytosol; initial 0; levels 0-1. Inhibitor of kappa light polypeptide gene enhancer in B-cells, kinase beta [Homo sapiens(human)]
- IP3: symbol S_33; in cytosol; initial 0; levels 0-1. Inositol 1,4,5-trisphosphate Gene Name: IP3 Gene ID: 24019742
- ZAP70: symbol S_34; in cytosol; initial 0; levels 0-1. zeta-chain (TCR) associated protein kinase 70kDa
- Fyn: symbol S_35; in cytosol; initial 0; levels 0-1. FYN oncogene related to SRC, FGR, YES
- TCRphos: symbol S_36; in cytosol; initial 0; levels 0-1. ligand for the T Cell Receptor
- CREB: symbol S_37; in cytosol; initial 0; levels 0-1. cAMP responsive element binding protein 1 Cyclic AMP-responsive element-binding protein 1 UniProt ID: P16220 Gene Name: CREB1
- CRE: symbol S_39; in cytosol; initial 0; levels 0-1. Transcription factor cAMP response elements (CRE)
- Gads: symbol S_40; in cytosol; initial 0; levels 0-1. Scaffolding protein GRB2-related adapter protein 2 (GADS)

Logical rules
- ERK: level 1 if S_13 = 1; otherwise 0
   inputs: MEK (activates)
   MEK positively regulates ERK [1].
- SEK: level 1 if S_14 = 1; otherwise 0
   inputs: PKCth (activates)
   PKCth positively regulates SEK [1].
- Ca: level 1 if S_33 = 1; otherwise 0
   inputs: IP3 (activates)
   IP3 positively regulates Ca [1].
- Rsk: level 1 if S_1 = 1; otherwise 0
   inputs: ERK (activates)
   ERK positively regulates RSK [1].
- Itk: level 1 if S_34 = 1 and S_25 = 1; otherwise 0
   inputs: SLP76 (activates), ZAP70 (activates)
   SLP76 activates Itk [1]. ZAP70 positively regulates ITK [1].
- Grb2Sos: level 1 if S_8 = 1; otherwise 0
   inputs: LAT (activates)
   LAT binds to Grb2Sos [1].
- LAT: level 1 if S_34 = 1; otherwise 0
   inputs: ZAP70 (activates)
   ZAP70 activates lat [1].
- cCbl: level 1 if S_34 = 1; otherwise 0
   inputs: ZAP70 (activates)
   ZAP70 positively regulates cCbl [1].
- Ras: level 1 if S_11 = 1 or S_7 = 1; otherwise 0
   inputs: Grb2Sos (activates), RasGRP1 (activates)
   Grb2Sos positively regulates Ras [1]. RasGRP1 positively regulates Ras [1].
- RasGRP1: level 1 if S_14 = 1 and S_28 = 1; otherwise 0
   inputs: PKCth (activates), DAG (activates)
   DAG in conjunction with PKCth activates RasGRP1 [1].
- TCRbind: level 1 if S_2 = 1 and not (S_9 = 1); otherwise 0
   inputs: TCRlig (activates), cCbl (inhibits)
   TCRlig positively regulates TCRbind [1]. cCbl negatively regulates TCRbind [1].
- MEK: level 1 if S_29 = 1; otherwise 0
   inputs: Raf (activates)
   Raf activates Mek [1].
- PKCth: level 1 if S_28 = 1; otherwise 0
   inputs: DAG (activates)
   DAG positively regulates PKCth [1].
- Rlk: level 1 if S_26 = 1; otherwise 0
   inputs: Lck (activates)
- Fos: level 1 if S_1 = 1; otherwise 0
   inputs: ERK (activates)
   ERK activates fos [1].
- AP1: level 1 if S_16 = 1 and S_21 = 1; otherwise 0
   inputs: Fos (activates), Jun (activates)
   Fos in conjunction with Jun activates the transcription factor AP1 [1].
- Calcin: level 1 if S_4 = 1; otherwise 0
   inputs: Ca (activates)
   Ca activates calcin [1].
- PLCg_bind: level 1 if S_8 = 1; otherwise 0
   inputs: LAT (activates)
   LAT activates PLCg_bind [1].
- PLCg_act: level 1 if S_34 = 1 and S_15 = 1 and S_25 = 1 and S_19 = 1 or S_6 = 1 and S_25 = 1 and S_34 = 1 and S_19 = 1; otherwise 0
   inputs: Rlk (activates), SLP76 (activates), ZAP70 (activates), Itk (activates), PLCg_bind (activates)
   ZAP70 in conjunction with SLP76 and PLCg_bind and Itk activate PLCg_act [1]. ZAP70 in conjunction with SLP76 and PLCg_bind and Rlk activate PLCg_act [1].
- Jun: level 1 if S_27 = 1; otherwise 0
   inputs: JNK (activates)
   JNK activates jun [1].
- IkB: level 1 if not (S_32 = 1); otherwise 0
   inputs: IKKbeta (inhibits)
   IKKbeta inhibits Ikb [1].
- Nfkb: level 1 if not (S_22 = 1); otherwise 0
   inputs: IkB (inhibits)
   IkB inhibits NFKB [1].
- NFAT: level 1 if S_18 = 1; otherwise 0
   inputs: Calcin (activates)
   Calcin positively regulates NFAT [1].
- SLP76: level 1 if S_40 = 1; otherwise 0
   inputs: Gads (activates)
   Gads activates SLP76 [1].
- Lck: level 1 if S_30 = 1 and S_38 = 1 and not (S_31 = 1); otherwise 0
   inputs: CD45 (activates), CD8 (activates), PAGCsk (inhibits)
   CD45 positively regulates LCK [1]. CD8 positively regulates LCK [1]. PAGCsk negatively regulates LCK [1].
- JNK: level 1 if S_3 = 1; otherwise 0
   inputs: SEK (activates)
   SEK activates JNK [1].
- DAG: level 1 if S_20 = 1; otherwise 0
   inputs: PLCg_act (activates)
   PLCg_act indirectly activates DAG [1, 2, 3].
- Raf: level 1 if S_10 = 1; otherwise 0
   inputs: Ras (activates)
   Ras activates Raf [1].
- PAGCsk: level 1 if S_35 = 1; otherwise 0
   inputs: TCRbind (inhibits), Fyn (activates)
   PAGCsk is positively regulated by Fyn or TCRbind [1, 2].
- IKKbeta: level 1 if S_14 = 1; otherwise 0
   inputs: PKCth (activates)
   PKCth positively regulates IKKbeta [1].
- IP3: level 1 if S_20 = 1; otherwise 0
   inputs: PLCg_act (activates)
   PLCg_act positively regulates IP3 [1, 2, 3].
- ZAP70: level 1 if S_36 = 1 and S_26 = 1 and not (S_9 = 1); otherwise 0
   inputs: Lck (activates), cCbl (inhibits), TCRphos (activates)
   Lck positively regulates ZAP70 [1]. TCRphos positively regulates ZAP70 [1]. cCbl inhibits ZAP70 [1].
- Fyn: level 1 if S_30 = 1 and S_26 = 1 or S_12 = 1 and S_30 = 1; otherwise 0
   inputs: Lck (activates), CD45 (activates), TCRbind (activates)
   LCK and CD45 activates FYN [1]. TCRbind and CD45 activate FYN [1, 2].
- TCRphos: level 1 if S_35 = 1; otherwise 0
   inputs: Fyn (activates)
   Fyn activates TCRphos [1].
- CREB: level 1 if S_5 = 1; otherwise 0
   inputs: Rsk (activates)
   Rsk positively regulates CREB [1].
- CRE: level 1 if S_37 = 1; otherwise 0
   inputs: CREB (activates)
   CREB activates CRE [1].
- Gads: level 1 if S_8 = 1; otherwise 0
   inputs: LAT (activates)
   LAT positively regulates gads [1].

This is T-Cell Signaling 2006 (SBML model, repository sybila/biodivine-boolean-models).

Publication: PMID 16464248

Background Structural analysis of cellular interaction networks contributes to a deeper understanding of network-wide interdependencies, causal relationships, and basic functional capabilities. While the structural analysis of metabolic networks is a well-established field, similar methodologies have been scarcely developed and applied to signaling and regulatory networks. Results We propose formalisms and methods, relying on adapted and partially newly introduced approaches, which facilitate a structural analysis of signaling and regulatory networks with focus on functional aspects. We use two different formalisms to represent and analyze interaction networks: interaction graphs and (logical) interaction hypergraphs. We show that, in interaction graphs, the determination of feedback cycles and of all the signaling paths between any pair of species is equivalent to the computation of elementary modes known from metabolic networks. Knowledge on the set of signaling paths and feedback loops facilitates the computation of intervention strategies and the classification of compounds into activators, inhibitors, ambivalent factors, and non-affecting factors with respect to a certain species. In some cases, qualitative effects induced by perturbations can be unambiguously predicted from the network scheme. Interaction graphs however, are not able to capture AND relationships which do frequently occur in interaction networks. The consequent logical concatenation of all the arcs pointing into a species leads to Boolean networks. For a Boolean representation of cellular interaction networks we propose a formalism based on logical (or signed) interaction hypergraphs, which facilitates in particular a logical steady state analysis (LSSA). LSSA enables studies on the logical processing of signals and the identification of optimal intervention points (targets) in cellular networks. LSSA also reveals network regions whose parametrization and initial states are crucial for the dynamic behavior. We have implemented these methods in our software tool CellNetAnalyzer (successor of FluxAnalyzer) and illustrate their applicability using a logical model of T-Cell receptor signaling providing non-intuitive results regarding feedback loops, essential elements, and (logical) signal processing upon different stimuli. Conclusion The methods and formalisms we propose herein are another step towards the comprehensive functional analysis of cellular interaction networks. Their potential, shown on a realistic T-cell signaling model, makes them a promising tool. (part 2 of 2)